Recon3D: Limonene and pinene degradation
Organism: Homo sapiens
9 reactions and 15 genes.

1. Cis-2-Methyl-5-Isopropylhexa-2, 5-Dienoyl Coenzyme A Hydro-Lyase, Mitochondrial (C2M26DCOAHLm), EC 4.2.1.17
   H2O + Cis-2-Methyl-5-Isopropylhexa-2,5-Dienoyl Coenzyme A <=> 3-Hydroxy-2,6-Dimethyl-5-Methylene-Heptanoyl Coenzyme A  (mitochondrion)
   Genes: (HADHA and HADHB) or AUH

2. Trans-2-Methyl-5-Isopropylhexa-2, 5-Dienoyl Coenzyme A Hydro-Lyase, Mitochondrial (T2M26DCOAHLm), EC 4.2.1.17
   H2O + Trans-2-Methyl-5-Isopropylhexa-2,5-Dienoyl Coenzyme A <=> 3-Hydroxy-2,6-Dimethyl-5-Methylene-Heptanoyl Coenzyme A  (mitochondrion)
   Genes: AUH or (HADHA and HADHB)

3. Cis-2-Methyl-5-Isopropylhexa-2, 5-Dienoyl Coenzyme A Hydro-Lyase, Peroxisomal (C2M26DCOAHLx), EC 4.2.1.17
   H2O + Cis-2-Methyl-5-Isopropylhexa-2,5-Dienoyl Coenzyme A <=> 3-Hydroxy-2,6-Dimethyl-5-Methylene-Heptanoyl Coenzyme A  (peroxisome)
   Genes: ECH1 or EHHADH

4. Trans-2-Methyl-5-Isopropylhexa-2, 5-Dienoyl Coenzyme A Hydro-Lyase, Peroxisomal (T2M26DCOAHLx), EC 4.2.1.17
   H2O + Trans-2-Methyl-5-Isopropylhexa-2,5-Dienoyl Coenzyme A <=> 3-Hydroxy-2,6-Dimethyl-5-Methylene-Heptanoyl Coenzyme A  (peroxisome)
   Genes: ECH1 or EHHADH

5. Cytochrome P450 2C9 (P4502C92), EC 1.14.14.1
   Oxygen + H+ + NADPH + Limonene => H2O + NADP+ + (-)-Trans-Carveol  (cytosol)
   Genes: CYP2C9 or CYP2C19
   Evidence: PMID 11950794, 11996015
   Note: assumed to take place on outer membrane NJ

6. Cytochrome P450 2C9 (P4502C93), EC 1.14.14.1
   Oxygen + H+ + NADPH + Limonene => H2O + NADP+ + Perillyl Alcohol  (cytosol)
   Genes: CYP2C9 or CYP2C19
   Evidence: PMID 11950794, 11996015
   Note: assumed to take place on outer membrane NJ

7. Cytochrome P450 2C9 (P4502C94), EC 1.14.14.1
   Oxygen + H+ + NADPH + (+)-Alpha-Pinene => H2O + NADP+ + Alpha-Pinene Oxide  (cytosol)
   Genes: CYP2C9 or CYP2C19
   Evidence: PMID 11950794, 11996015
   Note: assumed to take place on outer membrane NJ

8. Perillyl Aldehyde:NAD+ Oxidoreductase (PYLALDOX), EC 1.2.1.36
   H2O + NAD+ + Perillyl Aldehyde => 2 H+ + NADH + Perillic Acid  (cytosol)
   Genes: ALDH1A2 or ALDH7A1 or ALDH1A1 or ALDH3A2 or ALDH1A2 or ALDH9A1 or ALDH1A2

9. Perillyl Aldehyde:NAD+ Oxidoreductase, Mitochondrial (PYLALDOXm), EC 1.2.1.3
   H2O + NAD+ + Perillyl Aldehyde => 2 H+ + NADH + Perillic Acid  (mitochondrion)
   Genes: ALDH4A1 or ALDH2 or ALDH4A1 or ALDH1B1